Regulated entity: LNPEP
Type: protein
Organism: Homo sapiens
Identifier: Q9UIQ6
Protein name: Leucyl-cystinyl aminopeptidase

Curated causal relations that act on it:
IKZF1 (DNA-binding protein Ikaros) increases the expression of LNPEP by transcriptional regulation (indirect).
  Evidence (PMID 15894523; Homo sapiens, trophoblast cell line): Activator protein-2 (AP-2) and Ikaros transcription factors play significant roles in exerting high promoter activity of P-LAP/OTase in the trophoblastic cells. Moreover, P-LAP/OTase is transcriptionally regulated in a trophoblast-differentiation-dependent fashion via up-regulation of AP-2, putatively AP-2alpha.

IKZF2 (Zinc finger protein Helios) increases the expression of LNPEP by transcriptional regulation (indirect).
  Evidence (PMID 15894523; Homo sapiens, trophoblast cell line): Activator protein-2 (AP-2) and Ikaros transcription factors play significant roles in exerting high promoter activity of P-LAP/OTase in the trophoblastic cells. Moreover, P-LAP/OTase is transcriptionally regulated in a trophoblast-differentiation-dependent fashion via up-regulation of AP-2, putatively AP-2alpha.

IKZF3 (Zinc finger protein Aiolos) increases the expression of LNPEP by transcriptional regulation (indirect).
  Evidence (PMID 15894523; Homo sapiens, trophoblast cell line): Activator protein-2 (AP-2) and Ikaros transcription factors play significant roles in exerting high promoter activity of P-LAP/OTase in the trophoblastic cells. Moreover, P-LAP/OTase is transcriptionally regulated in a trophoblast-differentiation-dependent fashion via up-regulation of AP-2, putatively AP-2alpha.

IKZF4 (Zinc finger protein Eos) increases the expression of LNPEP by transcriptional regulation (indirect).
  Evidence (PMID 15894523; Homo sapiens, trophoblast cell line): Activator protein-2 (AP-2) and Ikaros transcription factors play significant roles in exerting high promoter activity of P-LAP/OTase in the trophoblastic cells. Moreover, P-LAP/OTase is transcriptionally regulated in a trophoblast-differentiation-dependent fashion via up-regulation of AP-2, putatively AP-2alpha.

IKZF5 (Zinc finger protein Pegasus) increases the expression of LNPEP by transcriptional regulation (indirect).
  Evidence (PMID 15894523; Homo sapiens, trophoblast cell line): Activator protein-2 (AP-2) and Ikaros transcription factors play significant roles in exerting high promoter activity of P-LAP/OTase in the trophoblastic cells. Moreover, P-LAP/OTase is transcriptionally regulated in a trophoblast-differentiation-dependent fashion via up-regulation of AP-2, putatively AP-2alpha.

TFAP2A (Transcription factor AP-2-alpha) increases the expression of LNPEP by transcriptional regulation (indirect).
  Evidence (PMID 15894523; Homo sapiens, trophoblast cell line): Activator protein-2 (AP-2) and Ikaros transcription factors play significant roles in exerting high promoter activity of P-LAP/OTase in the trophoblastic cells. Moreover, P-LAP/OTase is transcriptionally regulated in a trophoblast-differentiation-dependent fashion via up-regulation of AP-2, putatively AP-2alpha.